Glucose (part 11 of 16)
Mus musculus, Comparative Toxicogenomics Database, MeSH D005947

- [lard co-treated with Cholesterol, Dietary co-treated with Dietary Sucrose co-treated with Fructose co-treated with Glucose co-treated with Herbicides] results in increased expression of TEX51 mRNA (PMID 37567420)
- 3-((6-(2-methoxyphenyl)pyrimidin-4-yl)amino)phenyl)methane sulfonamide inhibits the reaction [Glucose results in increased expression of TGFB1 mRNA] (PMID 33631230)
- Valsartan inhibits the reaction [Glucose results in increased expression of TGFB1 protein] (PMID 29266779)
- fucoxanthin inhibits the reaction [Glucose results in decreased expression of TGFB1I1 mRNA] (PMID 33448797)
- [lard co-treated with Cholesterol, Dietary co-treated with Dietary Sucrose co-treated with Fructose co-treated with Glucose co-treated with Herbicides] results in increased expression of TGM4 mRNA (PMID 37567420)
- [lard co-treated with Cholesterol, Dietary co-treated with Dietary Sucrose co-treated with Fructose co-treated with Glucose co-treated with Glyphosate] results in decreased expression of TGM5 mRNA (PMID 37567420)
- [lard co-treated with Cholesterol, Dietary co-treated with Dietary Sucrose co-treated with Fructose co-treated with Glucose co-treated with Herbicides] results in increased expression of THEMIS mRNA (PMID 37567420)
- [lard co-treated with Cholesterol, Dietary co-treated with Dietary Sucrose co-treated with Fructose co-treated with Glucose co-treated with Glyphosate] results in increased expression of THEMIS2 mRNA (PMID 37567420)
- fucoxanthin inhibits the reaction [Glucose results in increased expression of THSD7A mRNA] (PMID 33448797)
- [lard co-treated with Cholesterol, Dietary co-treated with Dietary Sucrose co-treated with Fructose co-treated with Glucose] results in increased expression of TIMP1 mRNA (PMID 37567420)
- Acetylcysteine inhibits the reaction [Glucose results in decreased expression of TJP1 protein] (PMID 27783111)
- Dichloroacetic Acid inhibits the reaction [Glucose results in decreased expression of TJP1 protein] (PMID 39922521)
- Glycyrrhizic Acid inhibits the reaction [Glucose results in decreased expression of TJP1 protein] (PMID 27783111)
- Oxamic Acid inhibits the reaction [Glucose results in decreased expression of TJP1 protein] (PMID 39922521)
- Rotenone promotes the reaction [Glucose results in decreased expression of TJP1 protein] (PMID 39922521)
- Acetylcysteine inhibits the reaction [Glucose results in decreased expression of TJP2 protein] (PMID 27783111)
- Glycyrrhizic Acid inhibits the reaction [Glucose results in decreased expression of TJP2 protein] (PMID 27783111)
- [lard co-treated with Cholesterol, Dietary co-treated with Dietary Sucrose co-treated with Fructose co-treated with Glucose co-treated with 2,4-Dichlorophenoxyacetic Acid] results in decreased expression of TLCD2 mRNA (PMID 37567420)
- Eucalyptol inhibits the reaction [Glucose results in decreased expression of TLN1 protein] (PMID 31483951)
- [lard co-treated with Cholesterol, Dietary co-treated with Dietary Sucrose co-treated with Fructose co-treated with Glucose] results in increased expression of TLR2 mRNA (PMID 37567420)
- [lard co-treated with Cholesterol, Dietary co-treated with Dietary Sucrose co-treated with Fructose co-treated with Glucose] results in increased expression of TLR8 mRNA (PMID 37567420)
- [lard co-treated with Cholesterol, Dietary co-treated with Dietary Sucrose co-treated with Fructose co-treated with Glucose co-treated with Glyphosate] results in increased expression of TLR9 mRNA (PMID 37567420)
- fucoxanthin inhibits the reaction [Glucose results in decreased expression of TMEFF1 mRNA] (PMID 33448797)
- fucoxanthin inhibits the reaction [Glucose results in increased methylation of TMEFF1 gene] (PMID 33448797)
- [lard co-treated with Cholesterol, Dietary co-treated with Dietary Sucrose co-treated with Fructose co-treated with Glucose] results in increased expression of TMEM145 mRNA (PMID 37567420)
- fucoxanthin inhibits the reaction [Glucose results in decreased expression of TMEM229B mRNA] (PMID 33448797)
- [lard co-treated with Cholesterol, Dietary co-treated with Dietary Sucrose co-treated with Fructose co-treated with Glucose co-treated with 2,4-Dichlorophenoxyacetic Acid] results in increased expression of TMEM232 mRNA (PMID 37567420)
- [lard co-treated with Cholesterol, Dietary co-treated with Dietary Sucrose co-treated with Fructose co-treated with Glucose co-treated with Herbicides] results in increased expression of TMEM45A2 mRNA (PMID 37567420)
- [lard co-treated with Cholesterol, Dietary co-treated with Dietary Sucrose co-treated with Fructose co-treated with Glucose co-treated with 2,4-Dichlorophenoxyacetic Acid] results in decreased expression of TMEM52 mRNA (PMID 37567420)
- [lard co-treated with Cholesterol, Dietary co-treated with Dietary Sucrose co-treated with Fructose co-treated with Glucose] results in increased expression of TMEM52 mRNA (PMID 37567420)
- 2-chloro-4'-methoxychalcone inhibits the reaction [Glucose results in increased expression of TNF mRNA] (PMID 21988173)
- 3-((6-(2-methoxyphenyl)pyrimidin-4-yl)amino)phenyl)methane sulfonamide inhibits the reaction [Glucose results in increased expression of TNF mRNA] (PMID 33631230)
- 3-((6-(2-methoxyphenyl)pyrimidin-4-yl)amino)phenyl)methane sulfonamide inhibits the reaction [Glucose results in increased secretion of TNF protein] (PMID 33631230)
- atractylenolide III inhibits the reaction [[Oxygen deficiency co-treated with Glucose deficiency] results in increased expression of TNF protein] (PMID 39326406)
- Edaravone inhibits the reaction [[Oxygen deficiency co-treated with Glucose deficiency] results in increased expression of TNF protein] (PMID 39326406)
- Fatty Acids, Nonesterified promotes the reaction [Glucose results in increased expression of TNF protein] (PMID 39059604)
- [Glucose co-treated with lipopolysaccharide, Escherichia coli O111 B4] results in increased secretion of TNF protein (PMID 29753610)
- imeglimin inhibits the reaction [Glucose results in increased expression of TNF mRNA] (PMID 38334676)
- imeglimin inhibits the reaction [Glucose results in increased secretion of TNF protein] (PMID 38334676)
- jujuboside A inhibits the reaction [Fatty Acids, Nonesterified promotes the reaction [Glucose results in increased expression of TNF protein]] (PMID 39059604)
- [Oxygen deficiency co-treated with Glucose deficiency] results in increased expression of TNF protein (PMID 39326406)
- Plant Extracts inhibits the reaction [TNF protein results in decreased uptake of Glucose] (PMID 28572933)
- Silymarin inhibits the reaction [[Glucose co-treated with lipopolysaccharide, Escherichia coli O111 B4] results in increased secretion of TNF protein] (PMID 29753610)
- TNF protein results in decreased uptake of Glucose (PMID 28572933)
- [lard co-treated with Cholesterol, Dietary co-treated with Dietary Sucrose co-treated with Fructose co-treated with Glucose co-treated with Herbicides] results in increased expression of TNFAIP8L3 mRNA (PMID 37567420)
- [lard co-treated with Cholesterol, Dietary co-treated with Dietary Sucrose co-treated with Fructose co-treated with Glucose] results in increased expression of TNFRSF9 mRNA (PMID 37567420)
- fucoxanthin inhibits the reaction [Glucose results in decreased expression of TNFSF13 mRNA] (PMID 33448797)
- [lard co-treated with Cholesterol, Dietary co-treated with Dietary Sucrose co-treated with Fructose co-treated with Glucose co-treated with 2,4-Dichlorophenoxyacetic Acid] results in increased expression of TNFSF14 mRNA (PMID 37567420)
- [lard co-treated with Cholesterol, Dietary co-treated with Dietary Sucrose co-treated with Fructose co-treated with Glucose] results in increased expression of TNFSF8 mRNA (PMID 37567420)
- [lard co-treated with Cholesterol, Dietary co-treated with Dietary Sucrose co-treated with Fructose co-treated with Glucose co-treated with Herbicides] results in decreased expression of TOMM20L mRNA (PMID 37567420)
- [lard co-treated with Cholesterol, Dietary co-treated with Dietary Sucrose co-treated with Fructose co-treated with Glucose co-treated with Glyphosate] results in increased expression of TOP2A mRNA (PMID 37567420)
- [lard co-treated with Cholesterol, Dietary co-treated with Dietary Sucrose co-treated with Fructose co-treated with Glucose] results in increased expression of TPH2 mRNA (PMID 37567420)
- [lard co-treated with Cholesterol, Dietary co-treated with Dietary Sucrose co-treated with Fructose co-treated with Glucose co-treated with 2,4-Dichlorophenoxyacetic Acid] results in increased expression of TPSB2 mRNA (PMID 37567420)
- tempol inhibits the reaction [Glucose results in increased expression of TRAF3 protein] (PMID 25516495)
- [lard co-treated with Cholesterol, Dietary co-treated with Dietary Sucrose co-treated with Fructose co-treated with Glucose] results in decreased expression of TRBC1 mRNA (PMID 37567420)
- [lard co-treated with Cholesterol, Dietary co-treated with Dietary Sucrose co-treated with Fructose co-treated with Glucose co-treated with 2,4-Dichlorophenoxyacetic Acid] results in increased expression of TRBV13-2 mRNA (PMID 37567420)
- [lard co-treated with Cholesterol, Dietary co-treated with Dietary Sucrose co-treated with Fructose co-treated with Glucose co-treated with Herbicides] results in increased expression of TRBV17 mRNA (PMID 37567420)
- [lard co-treated with Cholesterol, Dietary co-treated with Dietary Sucrose co-treated with Fructose co-treated with Glucose] results in increased expression of TRCG1 mRNA (PMID 37567420)
- [lard co-treated with Cholesterol, Dietary co-treated with Dietary Sucrose co-treated with Fructose co-treated with Glucose] results in increased expression of TREM2 mRNA (PMID 37567420)
- [lard co-treated with Cholesterol, Dietary co-treated with Dietary Sucrose co-treated with Fructose co-treated with Glucose] results in decreased expression of TRIM66 mRNA (PMID 37567420)
- [lard co-treated with Cholesterol, Dietary co-treated with Dietary Sucrose co-treated with Fructose co-treated with Glucose] results in increased expression of TRIM69 mRNA (PMID 37567420)
- [Oxygen deficiency co-treated with Glucose deficiency] results in increased expression of TRP53 protein (PMID 28675767)
- [Oxygen deficiency co-treated with Glucose deficiency] results in increased expression of TRP53 protein modified form (PMID 28675767)
- [lard co-treated with Cholesterol, Dietary co-treated with Dietary Sucrose co-treated with Fructose co-treated with Glucose co-treated with Glyphosate] results in decreased expression of TRP63 mRNA (PMID 37567420)
- [lard co-treated with Cholesterol, Dietary co-treated with Dietary Sucrose co-treated with Fructose co-treated with Glucose co-treated with 2,4-Dichlorophenoxyacetic Acid] results in increased expression of TRP73 mRNA (PMID 37567420)
- [lard co-treated with Cholesterol, Dietary co-treated with Dietary Sucrose co-treated with Fructose co-treated with Glucose co-treated with Glyphosate] results in increased expression of TRPM2 mRNA (PMID 37567420)
- Glucose results in increased expression of and results in increased activity of TRPM7 protein (PMID 30076216)
- [lard co-treated with Cholesterol, Dietary co-treated with Dietary Sucrose co-treated with Fructose co-treated with Glucose co-treated with Herbicides] results in increased expression of TSBP1 mRNA (PMID 37567420)
- [lard co-treated with Cholesterol, Dietary co-treated with Dietary Sucrose co-treated with Fructose co-treated with Glucose co-treated with Glyphosate] results in decreased expression of TSHB mRNA (PMID 37567420)
- [lard co-treated with Cholesterol, Dietary co-treated with Dietary Sucrose co-treated with Fructose co-treated with Glucose] results in increased expression of TSHR mRNA (PMID 37567420)
- [lard co-treated with Cholesterol, Dietary co-treated with Dietary Sucrose co-treated with Fructose co-treated with Glucose co-treated with 2,4-Dichlorophenoxyacetic Acid] results in decreased expression of TSKU mRNA (PMID 37567420)
- fucoxanthin inhibits the reaction [Glucose results in decreased expression of TTC21A mRNA] (PMID 33448797)
- [lard co-treated with Cholesterol, Dietary co-treated with Dietary Sucrose co-treated with Fructose co-treated with Glucose co-treated with Herbicides] results in decreased expression of TTC6 mRNA (PMID 37567420)
- [lard co-treated with Cholesterol, Dietary co-treated with Dietary Sucrose co-treated with Fructose co-treated with Glucose] results in increased expression of TTK mRNA (PMID 37567420)
- [lard co-treated with Cholesterol, Dietary co-treated with Dietary Sucrose co-treated with Fructose co-treated with Glucose] results in decreased expression of TVP23A mRNA (PMID 37567420)
- Glucose promotes the reaction [TXNIP protein binds to TXN1 protein] (PMID 26660634)
- Glucose promotes the reaction [TXNIP results in increased abundance of Reactive Oxygen Species] (PMID 17178593)
- [imeglimin co-treated with Glucose] inhibits the reaction [Thapsigargin results in increased expression of TXNIP mRNA] (PMID 34588186)
- imeglimin inhibits the reaction [Glucose results in increased expression of TXNIP protein] (PMID 38334676)
- Metformin inhibits the reaction [Glucose results in increased expression of TXNIP mRNA] (PMID 31974165)
- [Glucose co-treated with gastrodin] affects the expression of TXNRD1 mRNA (PMID 33764184)
- [lard co-treated with Cholesterol, Dietary co-treated with Dietary Sucrose co-treated with Fructose co-treated with Glucose] results in increased expression of UBD mRNA (PMID 37567420)
- [lard co-treated with Cholesterol, Dietary co-treated with Dietary Sucrose co-treated with Fructose co-treated with Glucose co-treated with Glyphosate] results in increased expression of UBE2C mRNA (PMID 37567420)
- [lard co-treated with Cholesterol, Dietary co-treated with Dietary Sucrose co-treated with Fructose co-treated with Glucose co-treated with Glyphosate] results in increased expression of UBE2L6 mRNA (PMID 37567420)
- [copper bis(3,5-diisopropylsalicylate) co-treated with Glucose] results in increased expression of UCP2 protein (PMID 23795780)
- [ebselen co-treated with Glucose] results in decreased expression of UCP2 protein (PMID 23795780)
- [Sodium Selenite co-treated with Glucose] results in decreased expression of UCP2 protein (PMID 23795780)
- [lard co-treated with Cholesterol, Dietary co-treated with Dietary Sucrose co-treated with Fructose co-treated with Glucose co-treated with 2,4-Dichlorophenoxyacetic Acid] results in increased expression of UGT1A1 mRNA (PMID 37567420)
- [lard co-treated with Cholesterol, Dietary co-treated with Dietary Sucrose co-treated with Fructose co-treated with Glucose] results in increased expression of UGT1A1 mRNA (PMID 37567420)
- [lard co-treated with Cholesterol, Dietary co-treated with Dietary Sucrose co-treated with Fructose co-treated with Glucose co-treated with Herbicides] results in decreased expression of UGT1A10 mRNA (PMID 37567420)
- [lard co-treated with Cholesterol, Dietary co-treated with Dietary Sucrose co-treated with Fructose co-treated with Glucose] results in increased expression of UGT1A10 mRNA (PMID 37567420)
- [lard co-treated with Cholesterol, Dietary co-treated with Dietary Sucrose co-treated with Fructose co-treated with Glucose co-treated with 2,4-Dichlorophenoxyacetic Acid] results in increased expression of UGT1A2 mRNA (PMID 37567420)
- [lard co-treated with Cholesterol, Dietary co-treated with Dietary Sucrose co-treated with Fructose co-treated with Glucose] results in increased expression of UGT1A2 mRNA (PMID 37567420)
- [lard co-treated with Cholesterol, Dietary co-treated with Dietary Sucrose co-treated with Fructose co-treated with Glucose] results in increased expression of UGT1A8 mRNA (PMID 37567420)
- [lard co-treated with Cholesterol, Dietary co-treated with Dietary Sucrose co-treated with Fructose co-treated with Glucose] results in increased expression of UGT1A9 mRNA (PMID 37567420)
- [lard co-treated with Cholesterol, Dietary co-treated with Dietary Sucrose co-treated with Fructose co-treated with Glucose] results in increased expression of UGT2B37 mRNA (PMID 37567420)
- [lard co-treated with Cholesterol, Dietary co-treated with Dietary Sucrose co-treated with Fructose co-treated with Glucose] results in increased expression of UGT2B5 mRNA (PMID 37567420)
- [lard co-treated with Cholesterol, Dietary co-treated with Dietary Sucrose co-treated with Fructose co-treated with Glucose co-treated with Glyphosate] results in increased expression of UHRF1 mRNA (PMID 37567420)
- imeglimin inhibits the reaction [Glucose results in decreased phosphorylation of ULK1 protein] (PMID 38334676)
- [lard co-treated with Cholesterol, Dietary co-treated with Dietary Sucrose co-treated with Fructose co-treated with Glucose] results in increased expression of UNC13C mRNA (PMID 37567420)
- [lard co-treated with Cholesterol, Dietary co-treated with Dietary Sucrose co-treated with Fructose co-treated with Glucose co-treated with Herbicides] results in increased expression of UNC79 mRNA (PMID 37567420)
- [lard co-treated with Cholesterol, Dietary co-treated with Dietary Sucrose co-treated with Fructose co-treated with Glucose co-treated with Herbicides] results in decreased expression of UNC80 mRNA (PMID 37567420)
- [lard co-treated with Cholesterol, Dietary co-treated with Dietary Sucrose co-treated with Fructose co-treated with Glucose co-treated with 2,4-Dichlorophenoxyacetic Acid] results in decreased expression of UPP2 mRNA (PMID 37567420)
- [lard co-treated with Cholesterol, Dietary co-treated with Dietary Sucrose co-treated with Fructose co-treated with Glucose co-treated with 2,4-Dichlorophenoxyacetic Acid] results in increased expression of VASH2 mRNA (PMID 37567420)
- [lard co-treated with Cholesterol, Dietary co-treated with Dietary Sucrose co-treated with Fructose co-treated with Glucose co-treated with Herbicides] results in decreased expression of VCAM1 mRNA (PMID 37567420)
- [lard co-treated with Cholesterol, Dietary co-treated with Dietary Sucrose co-treated with Fructose co-treated with Glucose] results in increased expression of VCAM1 mRNA (PMID 37567420)
- Eucalyptol inhibits the reaction [Glucose results in decreased expression of VCL protein] (PMID 31483951)
- Eucalyptol inhibits the reaction [Glucose results in increased expression of VCL protein modified form] (PMID 31483951)
- [Oxygen deficiency co-treated with Glucose deficiency] results in increased expression of VDAC1 protein (PMID 25488258)
- Resveratrol inhibits the reaction [[Oxygen deficiency co-treated with Glucose deficiency] results in increased expression of VDAC1 protein] (PMID 25488258)
- VDAC1 protein results in increased susceptibility to [Oxygen deficiency co-treated with Glucose deficiency] (PMID 25488258)
- 2-Methoxyestradiol inhibits the reaction [Glucose results in increased expression of VEGFA protein] (PMID 21617913)
- 3-(5'-hydroxymethyl-2'-furyl)-1-benzylindazole inhibits the reaction [Glucose results in increased expression of VEGFA protein] (PMID 21617913)
- [Oxygen deficiency co-treated with Glucose deficiency] results in increased expression of VEGFA protein (PMID 19228841)
- [lard co-treated with Cholesterol, Dietary co-treated with Dietary Sucrose co-treated with Fructose co-treated with Glucose co-treated with 2,4-Dichlorophenoxyacetic Acid] results in increased expression of VMN2R3 mRNA (PMID 37567420)
- [lard co-treated with Cholesterol, Dietary co-treated with Dietary Sucrose co-treated with Fructose co-treated with Glucose co-treated with Glyphosate] results in increased expression of VMN2R96 mRNA (PMID 37567420)
- [lard co-treated with Cholesterol, Dietary co-treated with Dietary Sucrose co-treated with Fructose co-treated with Glucose co-treated with Glyphosate] results in increased expression of VMN2R97 mRNA (PMID 37567420)
- [lard co-treated with Cholesterol, Dietary co-treated with Dietary Sucrose co-treated with Fructose co-treated with Glucose co-treated with Glyphosate] results in decreased expression of VPREB3 mRNA (PMID 37567420)
- [lard co-treated with Cholesterol, Dietary co-treated with Dietary Sucrose co-treated with Fructose co-treated with Glucose co-treated with 2,4-Dichlorophenoxyacetic Acid] results in decreased expression of VWA1 mRNA (PMID 37567420)
- [lard co-treated with Cholesterol, Dietary co-treated with Dietary Sucrose co-treated with Fructose co-treated with Glucose] results in decreased expression of WDR17 mRNA (PMID 37567420)
- [lard co-treated with Cholesterol, Dietary co-treated with Dietary Sucrose co-treated with Fructose co-treated with Glucose co-treated with Glyphosate] results in increased expression of WDR95 mRNA (PMID 37567420)
- [lard co-treated with Cholesterol, Dietary co-treated with Dietary Sucrose co-treated with Fructose co-treated with Glucose co-treated with 2,4-Dichlorophenoxyacetic Acid] results in decreased expression of WFDC16 mRNA (PMID 37567420)
- [lard co-treated with Cholesterol, Dietary co-treated with Dietary Sucrose co-treated with Fructose co-treated with Glucose co-treated with Glyphosate] results in decreased expression of WFIKKN2 mRNA (PMID 37567420)
- [lard co-treated with Cholesterol, Dietary co-treated with Dietary Sucrose co-treated with Fructose co-treated with Glucose] results in decreased expression of WNK2 mRNA (PMID 37567420)
- [lard co-treated with Cholesterol, Dietary co-treated with Dietary Sucrose co-treated with Fructose co-treated with Glucose] results in decreased expression of WNT7A mRNA (PMID 37567420)
- Dichloroacetic Acid inhibits the reaction [Glucose results in increased expression of WNT7B mRNA] (PMID 39922521)
- fucoxanthin inhibits the reaction [Glucose results in decreased expression of WNT7B mRNA] (PMID 33448797)
- Oxamic Acid inhibits the reaction [Glucose results in increased expression of WNT7B mRNA] (PMID 39922521)
- [lard co-treated with Cholesterol, Dietary co-treated with Dietary Sucrose co-treated with Fructose co-treated with Glucose co-treated with Glyphosate] results in increased expression of XAF1 mRNA (PMID 37567420)
- [lard co-treated with Cholesterol, Dietary co-treated with Dietary Sucrose co-treated with Fructose co-treated with Glucose co-treated with Glyphosate] results in increased expression of XCR1 mRNA (PMID 37567420)
- [lard co-treated with Cholesterol, Dietary co-treated with Dietary Sucrose co-treated with Fructose co-treated with Glucose] results in decreased expression of XKR5 mRNA (PMID 37567420)
- [lard co-treated with Cholesterol, Dietary co-treated with Dietary Sucrose co-treated with Fructose co-treated with Glucose co-treated with 2,4-Dichlorophenoxyacetic Acid] results in decreased expression of XLR3A mRNA (PMID 37567420)
- [lard co-treated with Cholesterol, Dietary co-treated with Dietary Sucrose co-treated with Fructose co-treated with Glucose co-treated with Glyphosate] results in increased expression of XLR4B mRNA (PMID 37567420)
- [lard co-treated with Cholesterol, Dietary co-treated with Dietary Sucrose co-treated with Fructose co-treated with Glucose] results in decreased expression of XLR4B mRNA (PMID 37567420)
- [lard co-treated with Cholesterol, Dietary co-treated with Dietary Sucrose co-treated with Fructose co-treated with Glucose] results in decreased expression of XLR4C mRNA (PMID 37567420)
- 8-dibenzothiophen-4-yl-2-morpholin-4-yl-chromen-4-one inhibits the reaction [[Glucose co-treated with Bupivacaine] results in increased expression of XRCC6 protein] (PMID 31672611)
- [Glucose co-treated with Bupivacaine] results in increased expression of XRCC6 protein (PMID 31672611)
- Glucose inhibits the reaction [Bupivacaine results in increased expression of XRCC6 protein] (PMID 31672611)
- Sirolimus inhibits the reaction [Glucose results in increased phosphorylation of YY1 protein] (PMID 35445903)
- [lard co-treated with Cholesterol, Dietary co-treated with Dietary Sucrose co-treated with Fructose co-treated with Glucose] results in decreased expression of ZAP70 mRNA (PMID 37567420)
- [lard co-treated with Cholesterol, Dietary co-treated with Dietary Sucrose co-treated with Fructose co-treated with Glucose] results in increased expression of ZBTB16 mRNA (PMID 37567420)
- [lard co-treated with Cholesterol, Dietary co-treated with Dietary Sucrose co-treated with Fructose co-treated with Glucose co-treated with Herbicides] results in decreased expression of ZDHHC19 mRNA (PMID 37567420)
- [lard co-treated with Cholesterol, Dietary co-treated with Dietary Sucrose co-treated with Fructose co-treated with Glucose co-treated with 2,4-Dichlorophenoxyacetic Acid] results in decreased expression of ZFAND4 mRNA (PMID 37567420)
- [lard co-treated with Cholesterol, Dietary co-treated with Dietary Sucrose co-treated with Fructose co-treated with Glucose] results in increased expression of ZFP300 mRNA (PMID 37567420)
- fucoxanthin inhibits the reaction [Glucose results in decreased expression of ZFP521 mRNA] (PMID 33448797)
- fucoxanthin inhibits the reaction [Glucose results in increased expression of ZFP566 mRNA] (PMID 33448797)
- [lard co-treated with Cholesterol, Dietary co-treated with Dietary Sucrose co-treated with Fructose co-treated with Glucose co-treated with Herbicides] results in decreased expression of ZFP647 mRNA (PMID 37567420)
- [lard co-treated with Cholesterol, Dietary co-treated with Dietary Sucrose co-treated with Fructose co-treated with Glucose co-treated with Glyphosate] results in increased expression of ZFP683 mRNA (PMID 37567420)
- [lard co-treated with Cholesterol, Dietary co-treated with Dietary Sucrose co-treated with Fructose co-treated with Glucose] results in decreased expression of ZFP683 mRNA (PMID 37567420)
- [lard co-treated with Cholesterol, Dietary co-treated with Dietary Sucrose co-treated with Fructose co-treated with Glucose] results in decreased expression of ZFP811 mRNA (PMID 37567420)
- [lard co-treated with Cholesterol, Dietary co-treated with Dietary Sucrose co-treated with Fructose co-treated with Glucose] results in increased expression of ZFP972 mRNA (PMID 37567420)
- [lard co-treated with Cholesterol, Dietary co-treated with Dietary Sucrose co-treated with Fructose co-treated with Glucose co-treated with Glyphosate] results in decreased expression of ZKSCAN2 mRNA (PMID 37567420)
- fucoxanthin inhibits the reaction [Glucose results in decreased expression of ZXDA mRNA] (PMID 33448797)

Effects on cell and tissue processes:
- [Glucose co-treated with imeglimin] affects acetylcholine metabolic process, in Islets of Langerhans (PMID 40638403)
- [[Glucose co-treated with imeglimin] affects acetylcholine metabolic process] which results in decreased abundance of Acetylcholine, in Islets of Langerhans (PMID 40638403)
- ALDOA protein mutant form inhibits the reaction [Glucose deficiency results in decreased acetyl-CoA carboxylase activity], in Embryo, Mammalian, Fibroblasts (PMID 39695235)
- Glucose deficiency results in decreased acetyl-CoA carboxylase activity, in Embryo, Mammalian, Fibroblasts (PMID 39695227, 39695235)
- 2,4-Dinitrophenol inhibits the reaction [Oligomycins promotes the reaction [Glucose results in decreased aerobic respiration]], in Macrophages, Cells, Cultured (PMID 26358042)
- 2,4-Dinitrophenol inhibits the reaction [Oligomycins promotes the reaction [Glucose results in decreased aerobic respiration]], in RAW 264.7 Cells (PMID 26358042)
- Glucose results in decreased aerobic respiration, in Macrophages, Cells, Cultured (PMID 26358042)
- Glucose results in decreased aerobic respiration, in RAW 264.7 Cells (PMID 26358042)
- Lipopolysaccharides inhibits the reaction [2,4-Dinitrophenol inhibits the reaction [Oligomycins promotes the reaction [Glucose results in decreased aerobic respiration]]], in Macrophages, Cells, Cultured (PMID 26358042)
- Oligomycins promotes the reaction [Glucose results in decreased aerobic respiration], in Macrophages, Cells, Cultured (PMID 26358042)
- Oligomycins promotes the reaction [Glucose results in decreased aerobic respiration], in RAW 264.7 Cells (PMID 26358042)
- Calcitriol inhibits the reaction [Glucose results in decreased alkaline phosphatase activity], in Skull, Osteoblasts, Cells, Cultured (PMID 33450223)
- FOXO1 protein inhibits the reaction [Calcitriol inhibits the reaction [Glucose results in decreased alkaline phosphatase activity]], in Skull, Osteoblasts, Cells, Cultured (PMID 33450223)
- Glucose results in decreased alkaline phosphatase activity, in Skull, Osteoblasts, Cells, Cultured (PMID 33450223)
- Glucose affects amide metabolic process, in Islets of Langerhans (PMID 40638403)
- [Glucose affects amide metabolic process] which results in decreased abundance of allantoic acid, in Islets of Langerhans (PMID 40638403)
- [Glucose affects amide metabolic process] which results in decreased abundance of Carnitine, in Islets of Langerhans (PMID 40638403)
- [Glucose co-treated with imeglimin] affects amide metabolic process, in Islets of Langerhans (PMID 40638403)
- [[Glucose co-treated with imeglimin] affects amide metabolic process] which results in decreased abundance of allantoic acid, in Islets of Langerhans (PMID 40638403)
- [[Glucose co-treated with imeglimin] affects amide metabolic process] which results in decreased abundance of Carnitine, in Islets of Langerhans (PMID 40638403)
- Glucose affects amine metabolic process, in Islets of Langerhans (PMID 40638403)
- [Glucose affects amine metabolic process] which results in decreased abundance of acylcarnitine analog, in Islets of Langerhans (PMID 40638403)
